Proposed B. pseudomallei tetrahydrofolate and tetrahydromonopterate synthesis pathways
Mechanisms of Resistance to Folate Pathway Inhibitors in Burkholderia pseudomallei: Deviation from the Norm. Nicole L. Podnecky, et al. mBio. 2017 Sep-Oct;8(5):e01357-17. PMC5587915, F1

Proposed B. pseudomallei tetrahydrofolate and tetrahydromonopterate synthesis pathways. The pathways are based on tetrahydrofolate (H4-Folate) and tetrahydromonopterate (H4-MPt) biosynthetic pathways that have been either established (H4-Folate) or proposed (H4-MPt) () in other bacteria. Genes for all indicated enzymes are present in annotated B. pseudomallei genomes. The folQ question mark indicates that the Burkholderia homolog is not known. The enzymatic steps of the H4-Folate pathway that are inhibited by either sulfamethoxazole (SMX) or trimethoprim (TMP) are indicated. Abbreviated enzyme names: FolA, dihydrofolate reductase; FolB, dihydroneopterin aldolase/epimerase; FolC, dihydrofolate synthetase; FolE, GTP cyclohydrolase I; FolK, hydroxymethyl-dihydropterin pyrophosphokinase; FolM, dihydromonapterin reductase; FolP, dihydropteroate synthase; FolQ, dihydroneopterin triphosphate pyrophosphohydrolase; Ptase, nonspecific phosphohydrolase. Full metabolite names: H2-NPt-P3, 7,8-dihydroneopterin triphosphate; H2-NPt, 7,8-dihydroneopterin; H2-HMPt, 6-hydroxymethyl-7,8-dihydropterin; H2-HMPt-P2, 6-hydroxymethyl-7,8-dihydropterin diphosphate; H2-Pteroate, 7,8-dihydropteroate; H2-Folate, 7,8-dihydrofolate; H4-Folate, tetrahydrofolate; H2-MPt-P3, 7,8-dihydromonapterin triphosphate; H2-MPt, 7,8-dihydromonapterin; H4-MPt, tetrahydromonapterin; p-ABA, p-aminobenzoic acid.
